GSTA3: innate immunity interactions
Curated in InnateDB. Organism: Homo sapiens.

- EGR1 interacts with GSTA3 (physical association; GSTA3 dna). chromatin immunoprecipitation assay, prostate cancer cell line, PMID 19032775